Automatic matches of the figure's words to Homo sapiens gene names (unchecked): TXNIP, NLRP3, GSDMD, RIPK3, RIPK1, NCOA4, MLKL, GPX4, FNDC3B, SLC7A11, SLC3A2

Caption: The related pathway mechanism of pyroptosis, necroptosis, and ferroptosis in the occurrence and development of ALD. 1) In ALD, alcohol metabolism leads to the activation of ROS/TXNIP, ATP/P2X7, uric acid/lysosome, LPS/TLR/NF-κB and other pathways, activating the classical pathway of KCs cell pyroptosis, namely, NLRP3, pro-caspase-1 and ASC assemble to form inflammasomes, activate caspase-1, and then cleave GSDMD, leading to cell membrane perforation and release of IL-18 and IL-1β, ultimately leading to cell pyroptosis. In addition, LPS intestinal leakage caused by alcohol intake can also directly activate the non-classical pathway mediated by Caspase4/5/11 in KCs, thereby cleaving GSDMD to induce cell pyroptosis and aggravate liver damage. 2) Alcohol intake enhances TFR1 expression and Fe3+ absorption in hepatocytes and also reduces Fe³⁺ to Fe2⁺ through STEAP3, transports it to the free iron pool via ZIP8/14 and DMT1. Simultaneously, NCOA4 promotes ferritin degradation, further increasing intracellular free Fe2+. Excessive Fe2+ triggers lipid peroxidation through the Fenton reaction, thereby triggering ferroptosis. Alcohol also causes an imbalance in the concentrations of glutamate and cystine inside and outside the cell through the SLC3A2/SLC7A11 channel, leading to GSH depletion and GPX4 inactivation, leading to hepatocyte ferroptosis. In addition, miR-214 exacerbates alcohol-induced hepatocyte damage by activating ferroptosis-related genes. 3) Necroptosis is a programmed cell death method that depends on the RIPK1/RIPK3 and MLKL axis. In ALD, the liver produces a large amount of proinflammatory cytokines such as TNF-α, which bind to TNFR1 to activate RIPK1/RIPK3 and then phosphorylate MLKL. Subsequently, p-MLKL forms oligomers in the cytoplasm and transfers to the cell membrane to create pores, destroying membrane integrity, causing cell rupture and death and releasing DAMPs, exacerbating liver inflammatory response and fibrosis. Abbreviation: ALD, Alcohol-Related Liver Disease; CYP2E1, Cytochrome P450 2E1; ROS, Reactive Oxygen Species; ATP, Adenosine triphosphate; LPS, Lipopolysaccharide; TLR, Toll-like receptors; TXNIP, Thioredoxin interacting protein; P2X7, Purinergic Receptor P2X, Ligand-Gated Ion Channel, 7; ASC, Apoptosis-Associated Speck-Like Protein Containing A CARD; NLRP3, NLR Family Pyrin Domain Containing 3; NF-κB, Nuclear Factor Kappa B; IL-1β, Interleukin 1 Beta; GSDMD, Gasdermin D; N-GSDMD, N-terminal fragment of GSDMD; TFR1, Transferrin Receptor; GSH, Glutathione; GPX4, Glutathione Peroxidase 4; GSSG, Glutathione disulfide; SLC7A11, Solute Carrier Family 7 Member 11; SLC3A2, Solute Carrier Family 3 Member 2; STFAP3, Six-Transmembrane Epithelial Antigen of Prostate 3; NCOA4, Nuclear Receptor Coactivator 4; ZIP8/14, Solute Carrier Family 39 Member 8/14; DMT1, Divalent metal transporter 1; LIP, Labile iron pool; FNDC3B, Fibronectin Type III Domain Containing 3B; RIPK1, Receptor Interacting Serine/Threonine Kinase 1; RIPK3, Receptor Interacting Serine/Threonine Kinase 3; MLKL, Mixed Lineage Kinase Domain Like Pseudokinase; DAMPs, Damage-associated molecular pattern; p-MLKL, Phosphorylated MLKL; TNF-α, Tumor necrosis factor; TNFR1, Tumor necrosis factor receptor 1
Paper: Alcohol-related liver disease (ALD): current perspectives on pathogenesis, therapeutic strategies, and animal models. Xiao Hong, et al. Front Pharmacol. 2024;15(NA). PMC11635172, F2
Pathway figure: Related pathway mechanism of pyroptosis, necroptosis, and ferroptosis in the occurrence and development of ALD
